L-isoleucine biosynthesis III

Source: MetaCyc pathway diagram

Processes:
1. glu <=> (2S, 3S)-3-methylaspartate
   catalysed by: glutamate mutase (GlmS, GlmE); glutamate mutase (MamB, MamA); glutamate mutase (MamA, glutamate mutase ε subunit) (inhibited by hydrazine)
2. (2S, 3S)-3-methylaspartate + 2-oxoglutarate => methyloxaloacetate + glu
   catalysed by: β-methylaspartate aminotransferase (inhibited by carboxymethoxylamine, hydrogen cyanide, hydroxylamine)
3. methyloxaloacetate + H+ => CO2 + 2-oxobutanoate
4. pyruvate + 2-oxobutanoate + H+ => CO2 + (S)-2-aceto-2-hydroxybutanoate
   catalysed by: AHAS (IlvM, IlvG) (needs or is activated by thiamine diphosphate, FAD) (inhibited by leu, val); acetohydroxy-acid synthase (IlvB, IlvN); acetolactate synthase / acetohydroxybutanoate synthase (IlvH, IlvI) (needs or is activated by thiamine diphosphate, Mg2+, FAD) (inhibited by leu, val); AHAS (IlvB, IlvH); AHASI (IlvN, IlvB) (needs or is activated by thiamine diphosphate, Mg2+, FAD) (inhibited by val)
5. NADPH + H+ + (S)-2-aceto-2-hydroxybutanoate => (R)-2,3-dihydroxy-3-methylpentanoate + NADP+
   catalysed by: IlvC
6. (R)-2,3-dihydroxy-3-methylpentanoate => H2O + (S)-3-methyl-2-oxopentanoate
   catalysed by: IlvD (needs or is activated by a [4Fe-4S] iron-sulfur cluster) (inhibited by NaF, p-chloromercuribenzoate); IlvD (needs or is activated by Fe2+, Ni2+, Mg2+, Co2+, Mn2+, an iron-sulfur cluster) (inhibited by Cu2+, O2, hydrogen cyanide); dihydroxy-acid dehydratase; IlvD
7. glu + (S)-3-methyl-2-oxopentanoate <=> ile + 2-oxoglutarate
   catalysed by: IlvE; branched-chain amino acid aminotransferase

Identifier: PWY-5103
